Adenylo-succinic acid = AMP + Fumaric acid ( Purine nucleotides and Nucleosides metabolism )
Source: INOH, through Pathway Commons. Organism: Homo sapiens.
Pathway Commons derived these pairs by rule from the database's reactions. Any PMIDs belong to those reactions, and may not test the pair. Where INOH names a whole class, such as kinases, every member is listed, tested or not.

Relations between its molecules:
- Each of Fumaric acid, N(6)-(1,2-dicarboxyethyl)-AMP, adenosine 5'-monophosphate is consumed under control of ADSL.
- Each of Fumaric acid, adenosine 5'-monophosphate is used to produce N(6)-(1,2-dicarboxyethyl)-AMP.
- N(6)-(1,2-dicarboxyethyl)-AMP is used to produce Fumaric acid, adenosine 5'-monophosphate.
- ADSL controls production of Fumaric acid, N(6)-(1,2-dicarboxyethyl)-AMP; adenosine 5'-monophosphate [PMID 1302001, 2004782].
- Fumaric acid reacts with adenosine 5'-monophosphate.

Genes (1): ADSL
Small molecules (3): Fumaric acid; N(6)-(1,2-dicarboxyethyl)-AMP; adenosine 5'-monophosphate